Pathway figure: A schematic diagram of the yeast HOG pathway
Paper: Response to Hyperosmotic Stress. Haruo Saito, et al. Genetics. 2012 Oct;192(2):289-318. PMC3454867, F3
Text mining of the figure suggests these Homo sapiens genes: BUB1B, MAPKAP1, CDC42, STK24

Caption: A schematic diagram of the yeast HOG pathway. The protein names separated by a thrash (/) are functionally redundant. Proteins that are specific to the Sln1 branch are colored green, those that are specific to the Sho1 branch are colored blue, and those that are common are colored black. The black horizontal bar represents the plasma membrane. Arrows indicate activation, whereas the T-shaped bars represent inhibition.
